A logical model (Homo sapiens)

- FTH-ACO1-IREB2-Fe_complex: level 1 if sa1130 = 1 or sa1142 = 1 or csa246 = 1 or sa2091 = 1; otherwise 0
   inputs: ACO1 (activates), IREB2 (activates), TF-Fe_complex (activates), DMRT1 (activates)
   PMID 19021541, PMID 19021541, PMID 19021541
- APP-APBB1_complex: level 1 if sa32 = 1 and sa2247 = 1; otherwise 0
   inputs: APP_neuron (activates), APBB1 (activates)
   PMID 17828772
- APP-ACO1-Fe_complex: level 1 if (sa1834 = 1 or csa270 = 1 or sa2452 = 1) and sa973 = 1; otherwise 0
   inputs: APP_gene (activates), AP1_nucleus (activates), NFKB1-RELA_complex_nucleus (activates), IL6_neuron (activates)
   PMID 17900710, PMID 9775403
- FTH-PCBP2-40S-60S_complex: level 1 if (sa1115 = 1 or sa1139 = 1) and csa143 = 1; otherwise 0
   inputs: FYH-PCBP1-PCBP2_complex (activates), IL1B_neuron (sa1115) (activates), Fe_simple_molecule_neuron (sa1139) (activates)
   PMID 19021541
- FYH-PCBP1-PCBP2_complex: level 1 if csa140 = 1; otherwise 0
   inputs: FTH-ACO1-IREB2_complex (activates)
   PMID 19021541
- ADRBK1-PEBP1_complex: level 1 if csa192 = 1 and sa1319 = 1; otherwise 0
   inputs: RAF1-PEBP1_complex (activates), PRKC_phosphorylated (activates)
   PMID 17706925, PMID 17706925
- FTH-ACO1-IREB2_complex: level 1 if csa139 = 1; otherwise 0
   inputs: FTH-ACO1-IREB2-Fe_complex (activates)
   PMID 19021541
- APP-PCBP2-PCBP1-FMR1-60S-40S_complex: level 1 if (sa1115 = 1 or sa1109 = 1) and csa134 = 1; otherwise 0
   inputs: APP-ACO1_complex (activates), IL1B_neuron (sa1115) (activates), Fe_simple_molecule_neuron (sa1109) (activates)
   PMID 19021541
- UB-Unknown_complex: level 1 if sa1539 = 1 and sa584 = 1 and csa77 = 1; otherwise 0
   inputs: UB_neuron (sa1539) (activates), unknown (activates), UBE2M-ROC1-UBE2-UB-NEDD8-CUL-SKP1-FBXO_complex (activates)
   PMID 15192323, PMID 17950927, PMID 11489136
- FAS-CASP2_complex: level 1 if sa1302 = 1; otherwise 0
   inputs: CASP2_neuron (sa1302) (activates)
   PMID 14555243
- DAG-IP3_complex: level 1 if (sa70 = 1 or sa2320 = 1) and sa106 = 1 or csa251 = 1; otherwise 0
   inputs: PI(4,5)P2_simple_molecule (activates), PLCB (activates), PLCG (activates), CHRN-AmyloidB_complex (activates)
   PMID 9495564, PMID 18786602, PMID 17313996, PMID 11494322, PMID 9354812
- CDK5-DCTN5_complex: level 1 if sa135 = 1 and sa89 = 1 or (sa6 = 1 or csa208 = 1 or csa207 = 1) and csa9 = 1; otherwise 0
   inputs: G0_phenotype (activates), AmyloidB_neuron (sa89) (activates), CDK5-IL12A_complex (activates), CAPN (activates), IL6-IL6R_complex (activates), TNFRSF1A-TNF_complex (activates)
   PMID 11193159, PMID 17196375, PMID 18067990
- NFKBI-NFKB1-RELA_complex_neuron (csa176): level 1 if (sa1452 = 1 or csa56 = 1) and csa174 = 1; otherwise 0
   inputs: NFKBI-NFKB1-RELA_complex_neuron (csa174) (activates), IKBK_phosphorylated (activates), APC-AXIN-GSK3B-CTNNB1_complex_neuron (csa56) (activates)
   PMID 11579232, PMID 11160126, PMID 9775403, PMID 11494322
- GRI-glutamate_complex: level 1 if sa2160 = 1 and sa2158 = 1; otherwise 0
   inputs: GRI (activates), depolarization_phenotype (activates)
   PMID 16880719, PMID 11494322, PMID 9354812
- glutamate-GRIN-Mg2+_complex: level 1 if csa179 = 1; otherwise 0
   inputs: GRIN-Mg2+_complex (activates)
   PMID 16880719
- glutamate-GRIN_complex: level 1 if csa177 = 1; otherwise 0
   inputs: glutamate-GRIN-Mg2+_complex (activates)
   PMID 16880719
- UBA1-UB_complex: level 1 if sa603 = 1; otherwise 0
   inputs: UB_neuron (sa603) (activates)
   PMID 15192323, PMID 17950927, PMID 11489136
- LRP8-RELN_complex: level 1 if sa1616 = 1; otherwise 0
   inputs: LRP8 (activates)
   PMID 16504486
- LRP8-APOE_complex: level 1 if sa1616 = 1; otherwise 0
   inputs: LRP8 (activates)
   PMID 16504486
- VLDLR-APOE_complex: level 1 if sa1615 = 1; otherwise 0
   inputs: VLDLR (activates)
   PMID 16504486
- RAF1-PEBP1_complex: level 1 if sa1081 = 1 and sa1651 = 1; otherwise 0
   inputs: RAF1_neuron (sa1081) (activates), PEBP1 (activates)
   PMID 17706925
- ATG13-ATG11-ULK1-ATG17_complex: level 1 if (sa1670 = 1 or sa1671 = 1) and sa1661 = 1; otherwise 0
   inputs: ATG13_phosphorylated_phosphorylated_phosphorylated (activates), phosphatase (activates), starvation condition_phenotype (activates)
   PMID 15197469, PMID 15197469
- TNFRSF1A-TNF_complex: level 1 if sa67 = 1; otherwise 0
   inputs: TNFRSF1A_neuron (sa67) (activates)
   PMID 18067990
- NGFR-BDNF_complex: level 1 if sa856 = 1; otherwise 0
   inputs: NGFR (activates)
   PMID 9775403
- NTRK1-NGF_complex_neuron (csa211): level 1 if sa728 = 1; otherwise 0
   inputs: NTRK1 (activates)
   PMID 9775403
- NGFR-NTF4_complex: level 1 if sa856 = 1; otherwise 0
   inputs: NGFR (activates)
   PMID 9775403
- NGFR-NTF3_complex: level 1 if sa856 = 1; otherwise 0
   inputs: NGFR (activates)
   PMID 9775403
- RHOA-GGPP_complex: level 1 if sa806 = 1 and sa1871 = 1 and sa1874 = 1; otherwise 0
   inputs: GGPP_simple_molecule (activates), RHOA_neuron (sa1871) (activates), PGGT1B_neuron (sa1874) (activates)
   PMID 17573124, PMID 16378247
- CDC42-GGPP_complex: level 1 if sa806 = 1 and sa1873 = 1 and sa1874 = 1; otherwise 0
   inputs: GGPP_simple_molecule (activates), CDC42 (activates), PGGT1B_neuron (sa1874) (activates)
   PMID 17573124, PMID 16378247
- RAC1-GGPP_complex: level 1 if sa806 = 1 and sa1870 = 1 and sa1874 = 1; otherwise 0
   inputs: GGPP_simple_molecule (activates), RAC1 (activates), PGGT1B_neuron (sa1874) (activates)
   PMID 17573124, PMID 16378247
- RAS-Farnesyl PP_complex: level 1 if sa803 = 1 and sa1882 = 1 and sa1883 = 1; otherwise 0
   inputs: Farnesyl PP_simple_molecule (activates), RAS_neuron (sa1882) (activates), FNTA (activates)
   PMID 17573124, PMID 16378247
- KCNIP3-mutant PSEN_complex: level 1 if sa2376 = 1 and sa1898 = 1; otherwise 0
   inputs: mutant PSEN (activates), KCNIP3 (activates)
   PMID 11494322
- CAPN2-mutant PSEN_complex: level 1 if sa2376 = 1 and sa1894 = 1; otherwise 0
   inputs: mutant PSEN (activates), CAPN2 (activates)
   PMID 11494322
- mutant PSEN-CIB1_complex: level 1 if sa2376 = 1 and sa1901 = 1; otherwise 0
   inputs: mutant PSEN (activates), CIB1 (activates)
   PMID 11494322
- ITAM_complex: level 1 if sa1923 = 1 and sa2374 = 1 or csa226 = 1; otherwise 0
   inputs: ZAP70 (activates), LCK (activates), TR-LCK-CD4_complex (activates)
   PMID 11494322, PMID 11494322, PMID 11494322
- NICD-INPP5K-CSHL1-HAT1_complex: level 1 if csa242 = 1; otherwise 0
   inputs: NICD-INPP5K-CSHL1-HAT1-HDAC-NCOR2_complex (activates)
   PMID 12730322
- NICD-HAT1_complex: level 1 if sa683 = 1 and sa2020 = 1; otherwise 0
   inputs: NICD_nucleus (activates), HAT1 (activates)
   PMID 12730322
- NICD-CSHL1-LAG3-HAT1_complex: level 1 if csa245 = 1 and sa2021 = 1; otherwise 0
   inputs: NICD-INPP5K-CSHL1-HAT1_complex (activates), LAG3 (activates)
   PMID 12730322
- INPP5K-CSHL1-HDAC-NCOR2_complex: level 1 if csa241 = 1; otherwise 0
   inputs: NICD-LAG3-CSHL1_complex (activates)
   PMID 12730322
- NICD-LAG3-CSHL1_complex: level 1 if csa243 = 1; otherwise 0
   inputs: NICD-CSHL1-LAG3-HAT1_complex (activates)
   PMID 12730322
- HDAC-NCOR2_complex: level 1 if csa242 = 1; otherwise 0
   inputs: NICD-INPP5K-CSHL1-HAT1-HDAC-NCOR2_complex (activates)
   PMID 12730322
- NICD-INPP5K-CSHL1-HAT1-HDAC-NCOR2_complex: level 1 if csa240 = 1 and csa239 = 1; otherwise 0
   inputs: NICD-HAT1_complex (activates), INPP5K-CSHL1-HDAC-NCOR2_complex (activates)
   PMID 12730322
- APP-ACO1_complex: level 1 if csa133 = 1; otherwise 0
   inputs: APP-ACO1-Fe_complex (activates)
   PMID 19021541
- unkown receptor-TNF_complex: level 1 if sa2109 = 1; otherwise 0
   inputs: Unknown receptor_unknown_neuron (sa2109) (activates)
   PMID 9354812
- VLDLR-RELN_complex: level 1 if sa1615 = 1; otherwise 0
   inputs: VLDLR (activates)
   PMID 16504486
- APBB1-AICD_complex_nucleus: level 1 if csa97 = 1; otherwise 0
   inputs: APBB1-AICD_complex_neuron (activates)
   PMID 17828772, PMID 12927332
- APP-APBA1_complex: level 1 if sa32 = 1 and sa2267 = 1; otherwise 0
   inputs: APP_neuron (activates), APBA1 (activates)
   PMID 12927332
- APP-MAPK8IP1_complex: level 1 if sa32 = 1 and sa2201 = 1; otherwise 0
   inputs: APP_neuron (activates), MAPK8IP1 (activates)
   PMID 12927332
- APP-DAB1_complex: level 1 if sa32 = 1 and sa1611 = 1; otherwise 0
   inputs: APP_neuron (activates), DAB1_neuron (sa1611) (activates)
   PMID 12927332
- APP-SHC1_complex: level 1 if sa32 = 1 and sa2204 = 1; otherwise 0
   inputs: APP_neuron (activates), SHC1 (activates)
   PMID 12927332
- GPCR-oxidative stress_complex: level 1 if sa68 = 1; otherwise 0
   inputs: GPCR homolog_neuron (sa68) (activates)
   PMID 9495564
- NOTCH ectodomain-Delta_complex: level 1 if csa91 = 1; otherwise 0
   inputs: NOTCH-Delta_complex (activates)
   PMID 11816790, PMID 11832221
- Oligomeric AmyloidB-HSD17B10_complex: level 1 if sa71 = 1; otherwise 0
   inputs: Oligomeric AmyloidB (activates)
   PMID 17618155, PMID 17424907, PMID 17618155, PMID 17424907
- NFKB1-RELA_complex_neuron: level 1 if (sa2104 = 1 or sa1825 = 1 or sa1526 = 1) and csa174 = 1 or csa176 = 1; otherwise 0
   inputs: NFKBI-NFKB1-RELA_complex_neuron (csa174) (activates), PRKG1 (activates), ceramide_simple_molecule (activates), MAPK_phenotype (activates), NFKBI-NFKB1-RELA_complex_neuron (csa176) (activates)
   PMID 11193159, PMID 18049445, PMID 16893414, PMID 9354812, PMID 11579232, PMID 11160126
- NFKB1-RELA_complex_nucleus: level 1 if csa269 = 1; otherwise 0
   inputs: NFKB1-RELA_complex_neuron (activates)
   PMID 11579232, PMID 9775403
- EGF-EGFR_complex_neuron (csa128): level 1 if (sa1067 = 1 or sa1075 = 1) and csa127 = 1; otherwise 0
   inputs: EGF-EGFR_complex_neuron (csa127) (activates), SRC (activates), PTP_phosphorylated (activates)
   PMID 18270696
- SCAR-AmyloidB fibril_complex: level 1 if sa2153 = 1; otherwise 0
   inputs: AmyloidB fibril (activates)
   PMID 9354812
- AGER-AmyloidB fibril_complex: level 1 if sa2153 = 1; otherwise 0
   inputs: AmyloidB fibril (activates)
   PMID 9354812
- RAGE-AmyloidB_complex: level 1 if sa2516 = 1; otherwise 0
   inputs: RAGE (activates)
   PMID 20303880
- RAGE-AGEs_complex: level 1 if sa2516 = 1; otherwise 0
   inputs: RAGE (activates)
   PMID 20303880
- NALP-AmyloidB_complex: level 1 if sa2546 = 1 and sa2545 = 1; otherwise 0
   inputs: AmyloidB_microglia (activates), NALP (activates)
   PMID 20303880
- FPRL1-lipoxinA4_complex: level 1 if sa2591 = 1 and sa2594 = 1; otherwise 0
   inputs: FPRL1_microglia (sa2591) (activates), lipoxin A4_simple_molecule (activates)
   PMID 19388207
- FPRL1-AmyloidB1-42_complex: level 1 if sa2590 = 1 and sa2598 = 1; otherwise 0
   inputs: FPRL1_microglia (sa2590) (activates), AmyloidB1-42_microglia (sa2598) (activates)
   PMID 19388207
- TLR4-DAMPs_complex: level 1 if sa2503 = 1; otherwise 0
   inputs: TLR4 (activates)
   PMID 19388207
- TLR4-AmyloidB_complex_microglia (csa302): level 1 if sa2503 = 1; otherwise 0
   inputs: TLR4 (activates)
   PMID 19388207
- HSP60-TLR4_complex: level 1 if sa2503 = 1; otherwise 0
   inputs: TLR4 (activates)
   PMID 19388207
- TLRs-PAMPs_complex: level 1 if sa2627 = 1; otherwise 0
   inputs: TLRs (activates)
   PMID 19388207
- TLRs-DAMPs_complex: level 1 if sa2627 = 1; otherwise 0
   inputs: TLRs (activates)
   PMID 19388207
- APOE-cholesterol_complex_neuron: level 1 if csa30 = 1 and sa201 = 1; otherwise 0
   inputs: APOE-cholesterol_complex_astrocyte (activates), ABCA1 (activates)
   PMID 17116000
- NTF-RTK_complex: level 1 if sa1598 = 1; otherwise 0
   inputs: RTK (activates)
   PMID 9354812
- AmyloidB-NMDAR_complex: level 1 if sa2771 = 1; otherwise 0
   inputs: NMDAR_neuron (sa2771) (activates)
   PMID 19170166
- Insulin-IR_complex_neuron (csa320): level 1 if sa2841 = 1; otherwise 0
   inputs: OGT (activates)
   PMID 19732809, PMID 21074472
- Insulin-IR_complex_neuron (csa321): level 1 if csa320 = 1 and sa2828 = 0; otherwise 0
   inputs: Insulin-IR_complex_neuron (csa320) (activates), PKC (inhibits)
   PMID 19026743
- CHRFAM7A-APC_complex: level 1 if sa499 = 1; otherwise 0
   inputs: APC (activates)
   PMID 15572177
- CAPN: level 1 if sa74 = 1; otherwise 0
   inputs: Ca2+_ion_neuron (sa74) (activates)
- TP53: level 1 if csa32 = 1 or csa111 = 1; otherwise 0
   inputs: PRIM1-PCLB-APEX1-POLD1_complex (activates), NGFR-AmyloidB_complex (activates)
   PMID 17196375, PMID 16893414, PMID 17313996
- BAD_neuron (sa19): level 1 if sa2223 = 1 and sa2301 = 0; otherwise 0
   inputs: BAD_neuron (sa2223) (activates), AKT1_phosphorylated_phosphorylated (inhibits)
   PMID 15024710
- BID: level 1 if sa66 = 1; otherwise 0
   inputs: CASP8 (activates)
   PMID 14555243
- APP_neuron: level 1 if csa135 = 1 or csa145 = 1; otherwise 0
   inputs: APP-PCBP2-PCBP1-FMR1-60S-40S_complex (activates), vesicle transport_complex (activates)
   PMID 17900710, PMID 19021541, PMID 15465276
- C83: level 1 if sa32 = 1 and sa123 = 1; otherwise 0
   inputs: APP_neuron (activates), CASP3 (activates)
   PMID 19524503, PMID 11145007, PMID 19278647, PMID 15864339, PMID 11494322, PMID 9354812
- AICD: level 1 if csa3 = 1 or csa3 = 1 or sa34 = 1 and csa3 = 1; otherwise 0
   inputs: G-Secretase_complex (activates), C83 (activates)
   PMID 16804637, PMID 19524503, PMID 10679435, PMID 15864339, PMID 10500121, PMID 10679435
- decreased energy production_phenotype: level 1 if csa22 = 1; otherwise 0
   inputs: APP-GAPDH_complex (activates)
- TNFRSF1A_neuron (sa63): level 1 if sa67 = 1; otherwise 0
   inputs: TNFRSF1A_neuron (sa67) (activates)
   PMID 15033800
- CASP8: level 1 if csa5 = 1; otherwise 0
   inputs: TNFRSF1A-FADD-CASP8_complex (activates)
   PMID 15033800, PMID 11145007
- GNAQ: level 1 if sa72 = 1; otherwise 0
   inputs: GPCR homolog_neuron (sa72) (activates)
- PLCB: level 1 if sa69 = 1 or csa157 = 1 or sa1567 = 1; otherwise 0
   inputs: GNAQ (activates), GPCR-oxidative stress_complex (activates), GTPase (activates)
   PMID 9495564, PMID 18786602
- Oligomeric AmyloidB: level 1 if csa4 = 1; otherwise 0
   inputs: LRP1-AmyloidB-APOE-LPL_complex (activates)
- GPCR homolog_neuron (sa72): level 1 if sa68 = 1; otherwise 0
   inputs: GPCR homolog_neuron (sa68) (activates)
- Ca2+_ion_neuron (sa74): level 1 if (sa84 = 1 or csa11 = 1 or sa1586 = 1) and sa83 = 1 or csa178 = 1 or sa2229 = 1 or sa1896 = 1 or sa2126 = 1 or csa273 = 1 or sa2161 = 1 or csa271 = 1 or csa280 = 1; otherwise 0
   inputs: Ca2+_ion_endoplasmic reticulum(ER) (activates), RYR3 (activates), ITPR-IP3_complex (activates), CHRM1 (activates), glutamate-GRIN_complex (activates), CHRFAM7A (activates), ORAI1 (activates), ATP2 (activates), GRI-glutamate_complex (activates), CACNA1 (activates), GRIA-glutamate_complex (activates), Unknown receptor-Oligomeric AmyloicB_complex (activates)
   PMID 9495564, PMID 18786602, PMID 9775403, PMID 11494322, PMID 16880719, PMID 11494322
- Modulation of gene expression _phenotype: level 1 if sa40 = 1 or sa193 = 1; otherwise 0
   inputs: AICD (activates), GRN (activates)
   PMID 18328591
- Cell Death_phenotype: level 1 if sa76 = 1 or sa81 = 1 or sa93 = 1 and sa832 = 1 or sa101 = 1 or sa102 = 1 or sa103 = 1 or sa104 = 1 or sa105 = 1 or sa123 = 1 or sa830 = 1 or sa174 = 1 or sa2460 = 1 or sa2351 = 1; otherwise 0
   inputs: Modulation of gene expression _phenotype (activates), Mitochondrial dysfunction_phenotype_inner membrane (activates), Neurofibrillary tangles(NFTs)_phenotype (activates), BF5-1 (activates), Protein Oxidation_phenotype (activates), apoptosis_phenotype (activates), DNA damage_phenotype (activates), Inflammation_phenotype (activates), Lipid peroxidation_phenotype (activates), CASP3 (activates), MAPK8_phosphorylated (activates), PSPHL (activates), G2/M checkpoint_phenotype (activates), Abnormal cell function_phenotype (activates)
   PMID 15333986, PMID 10696521, PMID 10696521, PMID 10696521, PMID 15033800, PMID 14555243
- Mitochondrial dysfunction_phenotype_inner membrane: level 1 if sa100 = 1 or sa1302 = 1 or sa66 = 1 or sa2327 = 1 or csa268 = 1; otherwise 0
   inputs: peroxynitrite (ONOO-)_simple_molecule (activates), CASP2_neuron (sa1302) (activates), CASP8 (activates), CASP2_neuron (sa2327) (activates), Oligomeric AmyloidB-HSD17B10_complex (activates)
   PMID 14555243, PMID 14555243, PMID 15033800, PMID 17618155, PMID 17424907
- Ca2+_ion_endoplasmic reticulum(ER): level 1 if (sa118 = 1 or sa212 = 1) and sa74 = 1; otherwise 0
   inputs: Ca2+_ion_neuron (sa74) (activates), ATP2A (activates), Stress_phenotype (activates)
- RYR3: level 1 if sa1892 = 1 or sa2376 = 1; otherwise 0
   inputs: SRI (activates), mutant PSEN (activates)
   PMID 11494322
- MAPT _neuron (sa85): level 1 if sa86 = 1 and csa58 = 1; otherwise 0
   inputs: MAPT_phosphorylated_neuron (sa86) (activates), APC-AXIN-GSK3B-CTNNB1_complex_neuron (csa58) (activates)
   PMID 14555242, PMID 16504486
- MAPT_phosphorylated_neuron (sa86): level 1 if (csa10 = 1 or sa87 = 1 or sa2230 = 1 or csa56 = 1 or sa110 = 1 or sa2362 = 1 or sa2376 = 1 or sa1872 = 1) and sa85 = 1 and csa58 = 0; otherwise 0
   inputs: MAPT _neuron (sa85) (activates), CDK5-DCTN5_complex (activates), GSK3B_phosphorylated (activates), IGF1 (activates), APC-AXIN-GSK3B-CTNNB1_complex_neuron (csa56) (activates), PSEN_endoplasmic reticulum(ER) (activates), APC-AXIN-GSK3B-CTNNB1_complex_neuron (csa58) (inhibits), C31 (activates), mutant PSEN (activates), GPP_simple_molecule (activates)
   PMID 15333986, PMID 15960984, PMID 10899427, PMID 10967351, PMID 12767722, PMID 16504486
- GSK3B_phosphorylated: level 1 if sa89 = 1 or sa126 = 1; otherwise 0
   inputs: AmyloidB_neuron (sa89) (activates), MAPK1/3_phosphorylated (activates)
   PMID 12711016, PMID 21074472, PMID 19732809
- AmyloidB_neuron (sa89): level 1 if sa1103 = 1 and csa131 = 1; otherwise 0
   inputs: APP_endoplasmic reticulum(ER) (activates), CTNNB1-GSK3B-mutant PSEN_complex (activates)
   PMID 10967351, PMID 15960984
- C terminal of p35: level 1 if (sa6 = 1 or csa208 = 1 or csa207 = 1) and csa9 = 1; otherwise 0
   inputs: CDK5-IL12A_complex (activates), CAPN (activates), IL6-IL6R_complex (activates), TNFRSF1A-TNF_complex (activates)
   PMID 18067990
- MAPT_phosphorylated_neuron (sa91): level 1 if sa86 = 1 and sa189 = 1 and sa1323 = 0; otherwise 0
   inputs: MAPT_phosphorylated_neuron (sa86) (activates), MAPT_phosphorylated_neuron (sa1323) (inhibits), cholesterol_simple_molecule_neuron (sa189) (activates)
   PMID 12480774, PMID 15960984, PMID 10899427, PMID 16504486, PMID 18067990
- paired helical filaments(PHFs)_phenotype: level 1 if sa91 = 1; otherwise 0
   inputs: MAPT_phosphorylated_neuron (sa91) (activates)
   PMID 15960984, PMID 10899427, PMID 16504486, PMID 18067990
- Neurofibrillary tangles(NFTs)_phenotype: level 1 if sa92 = 1 or sa2364 = 1; otherwise 0
   inputs: paired helical filaments(PHFs)_phenotype (activates), 50kDa fragment (activates)
   PMID 15960984, PMID 10899427, PMID 16504486, PMID 15960984
- NOS_phosphorylated: level 1 if sa74 = 1 or csa269 = 1 or sa220 = 1 or csa1 = 1 or sa2313 = 1 or sa2229 = 1 or sa1513 = 1; otherwise 0
   inputs: Ca2+_ion_neuron (sa74) (activates), NFKB1-RELA_complex_neuron (activates), acetylcholine_simple_molecule (activates), CALM-Ca2+_complex (activates), Unknown TF (activates), CHRFAM7A (activates), CHRNA4 (activates)
   PMID 11193159, PMID 18049445, PMID 16880719, PMID 9354812
- NO_simple_molecule_neuron: level 1 if (sa95 = 1 or sa136 = 1) and sa96 = 1; otherwise 0
   inputs: L-Arginine_simple_molecule (activates), NOS_phosphorylated (activates), activate microglia inflammatory processes_phenotype (activates)
   PMID 11193159, PMID 18049445, PMID 16880719, PMID 9354812
- peroxynitrite (ONOO-)_simple_molecule: level 1 if sa97 = 1 and sa1840 = 1; otherwise 0
   inputs: NO_simple_molecule_neuron (activates), superoxide_simple_molecule (activates)
   PMID 9354812
- Protein Oxidation_phenotype: level 1 if sa100 = 1 or sa168 = 1; otherwise 0
   inputs: peroxynitrite (ONOO-)_simple_molecule (activates), Generation of reactive oxygen species_phenotype (activates)
   PMID 10696521
- apoptosis_phenotype: level 1 if sa40 = 1 or sa100 = 1 or csa17 = 1 or sa18 = 1 or sa216 = 1 or sa217 = 1 or sa218 = 1 or sa2169 = 1 or sa74 = 1 or sa2331 = 1; otherwise 0
   inputs: AICD (activates), peroxynitrite (ONOO-)_simple_molecule (activates), APPBP1-APP_complex (activates), TP53 (activates), CASP6 (activates), CASP7 (activates), Unknown CASP (activates), oxyradical_simple_molecule (activates), Ca2+_ion_neuron (sa74) (activates), Abnormal ceramide accumulation_phenotype (activates)
   PMID 17196375, PMID 11227497, PMID 11227497, PMID 11227497, PMID 15960984, PMID 16307379
- DNA damage_phenotype: level 1 if sa100 = 1 or sa168 = 1; otherwise 0
   inputs: peroxynitrite (ONOO-)_simple_molecule (activates), Generation of reactive oxygen species_phenotype (activates)
   PMID 10696521
- Inflammation_phenotype: level 1 if sa100 = 1 or sa2450 = 1 or sa2451 = 1 or sa2452 = 1; otherwise 0
   inputs: peroxynitrite (ONOO-)_simple_molecule (activates), HMGB1 (activates), MIF (activates), IL6_neuron (activates)
   PMID 18049445, PMID 18049445, PMID 18049445
- Lipid peroxidation_phenotype: level 1 if sa100 = 1 or sa168 = 1 or sa1842 = 1; otherwise 0
   inputs: peroxynitrite (ONOO-)_simple_molecule (activates), Generation of reactive oxygen species_phenotype (activates), LOO_simple_molecule (activates)
   PMID 9354812, PMID 10696521, PMID 17541743
- PIP3_simple_molecule: level 1 if sa106 = 1 and sa633 = 1 and sa1856 = 0; otherwise 0
   inputs: PI(4,5)P2_simple_molecule (activates), PIK3 (activates), PTEN (inhibits)
   PMID 12711016, PMID 18270696, PMID 16880719, PMID 12767722, PMID 15197469, PMID 9775403
- N-terminal of mutant PSEN: level 1 if sa2376 = 1; otherwise 0
   inputs: mutant PSEN (activates)
   PMID 15363492
- C-terminal of mutant PSEN: level 1 if sa2376 = 1; otherwise 0
   inputs: mutant PSEN (activates)
   PMID 15363492
- EIF2AK3_phosphorylated_endoplasmic reticulum(ER) (sa113): level 1 if sa119 = 1 and sa2376 = 0; otherwise 0
   inputs: ER stress_phenotype (activates), mutant PSEN (inhibits)
   PMID 15363492
- ATF6: level 1 if sa2376 = 0; otherwise 0
   inputs: mutant PSEN (inhibits)
   PMID 15363492
- ERN1_phosphorylated: level 1 if sa2376 = 0; otherwise 0
   inputs: mutant PSEN (inhibits)
   PMID 15363492
- CASP12: level 1 if sa119 = 1 or sa83 = 1; otherwise 0
   inputs: ER stress_phenotype (activates), Ca2+_ion_endoplasmic reticulum(ER) (activates)
   PMID 14532116, PMID 11145007
- CASP3: level 1 if sa121 = 1 or sa126 = 1 or sa66 = 1 or csa35 = 1 or sa2441 = 1; otherwise 0
   inputs: CASP12 (activates), MAPK1/3_phosphorylated (activates), CASP8 (activates), APAF1-CASP9_complex (activates), NFKB_neuron (activates)
   PMID 11145007, PMID 15033800, PMID 16893414, PMID 14555243, PMID 15024710
- MAPK1/3_phosphorylated: level 1 if sa1650 = 1 or sa1832 = 1 or csa259 = 1 or sa74 = 1 or sa622 = 1; otherwise 0
   inputs: MAP2K1 (activates), MAP2K (activates), APP-SHC1_complex (activates), Ca2+_ion_neuron (sa74) (activates), estrogen_simple_molecule_neuron (sa622) (activates)
   PMID 12711016, PMID 18270696, PMID 17706925, PMID 9775403, PMID 17313996, PMID 18598780
- CYC_ubiquitinated: level 1 if sa298 = 1 and sa292 = 1; otherwise 0
   inputs: CYC_mitochondria (activates), Q_simple_molecule_mitochondria (sa292) (activates)
   PMID 18647624
- CYC_neuron: level 1 if (sa27 = 1 or sa1434 = 1) and sa298 = 1 and sa864 = 0 or sa81 = 1; otherwise 0
   inputs: CYC_mitochondria (activates), BID (activates), BCL2L1 (inhibits), BAX (activates), Mitochondrial dysfunction_phenotype_inner membrane (activates)
   PMID 11145007, PMID 16893414, PMID 15024710, PMID 14555243, PMID 15033800, PMID 14555243
- dedifferentiation_phenotype: level 1 if sa2313 = 1 or csa269 = 1; otherwise 0
   inputs: Unknown TF (activates), NFKB1-RELA_complex_neuron (activates)
   PMID 11193159, PMID 11193159
- M_phenotype: level 1 if sa343 = 1 or sa2460 = 1; otherwise 0
   inputs: G2_phenotype (activates), G2/M checkpoint_phenotype (activates)
   PMID 11193159, PMID 14555242
- G0_phenotype: level 1 if sa132 = 1; otherwise 0
   inputs: dedifferentiation_phenotype (activates)
   PMID 11193159
- activate microglia inflammatory processes_phenotype: level 1 if sa150 = 1 or sa956 = 1 or csa19 = 1; otherwise 0
   inputs: Microglia Activation_phenotype (activates), AmyloidB1-42_microglia (sa956) (activates), MAC: membrane attack complex_complex (activates)
   PMID 17900710, PMID 15024710, PMID 17900710, PMID 10696521
- CDKN1A: level 1 if sa97 = 1 or sa137 = 1; otherwise 0
   inputs: NO_simple_molecule_neuron (activates), Growth Factor (activates)
   PMID 11193159
- expression_phenotype: level 1 if sa1526 = 1; otherwise 0
   inputs: MAPK_phenotype (activates)
   PMID 16880719, PMID 11193159
- posttranslational modification of APP and tau_phenotype: level 1 if sa1526 = 1; otherwise 0
   inputs: MAPK_phenotype (activates)
- CCNE: level 1 if sa349 = 1; otherwise 0
   inputs: G1_phenotype (activates)
   PMID 11193159
- Microglia Activation_phenotype: level 1 if sa151 = 1 or sa166 = 1 or sa167 = 1 or csa124 = 1 or csa3 = 1 or sa1416 = 1 or sa2419 = 1; otherwise 0
   inputs: recruitment of microglia_phenotype (activates), PG_simple_molecule_microglia (activates), LT_simple_molecule_microglia (activates), C3A-AmyloidB1-42_complex (activates), G-Secretase_complex (activates), oxidative stress_phenotype_microglia (activates), ROS_simple_molecule_microglia (activates)
   PMID 17900710, PMID 10696521, PMID 10696521, PMID 10696521, PMID 17900710, PMID 10696521
- recruitment of microglia_phenotype: level 1 if sa150 = 1; otherwise 0
   inputs: Microglia Activation_phenotype (activates)
   PMID 10696521
- PTGS2_rna: level 1 if sa153 = 1; otherwise 0
   inputs: Inflammatory stimulus for Normal Neuron_phenotype (activates)
   PMID 10696521
- PG_simple_molecule_neuron: level 1 if sa160 = 1; otherwise 0
   inputs: PGG2_simple_molecule (activates)
   PMID 10696521, PMID 17900710, PMID 9354812
- LT_simple_molecule_neuron: level 1 if sa164 = 1; otherwise 0
   inputs: HPETE_simple_molecule (activates)
   PMID 10696521, PMID 9354812
- AA_simple_molecule_neuron (sa159): level 1 if sa2446 = 1 and sa2170 = 1; otherwise 0
   inputs: AA production_phenotype (activates), PLA2G1B (activates)
   PMID 9354812
- PGG2_simple_molecule: level 1 if sa159 = 1 and sa2252 = 1; otherwise 0
   inputs: AA_simple_molecule_neuron (sa159) (activates), PTGS2_neuron (sa2252) (activates)
   PMID 10696521, PMID 17900710, PMID 9354812
- HPETE_simple_molecule: level 1 if (sa2252 = 1 or sa2167 = 1) and sa159 = 1; otherwise 0
   inputs: AA_simple_molecule_neuron (sa159) (activates), PTGS2_neuron (sa2252) (activates), ALOX (activates)
   PMID 10696521, PMID 9354812
- PG_simple_molecule_microglia: level 1 if sa157 = 1; otherwise 0
   inputs: PG_simple_molecule_neuron (activates)
   PMID 10696521, PMID 17900710
- LT_simple_molecule_microglia: level 1 if sa158 = 1; otherwise 0
   inputs: LT_simple_molecule_neuron (activates)
   PMID 10696521
- Generation of reactive oxygen species_phenotype: level 1 if sa158 = 1 or sa157 = 1 or sa150 = 1; otherwise 0
   inputs: LT_simple_molecule_neuron (activates), PG_simple_molecule_neuron (activates), Microglia Activation_phenotype (activates)
   PMID 10696521, PMID 10696521, PMID 10696521
- PSPHL: level 1 if sa835 = 1; otherwise 0
   inputs: IL11 (activates)
   PMID 15333986
- cholesterol_simple_molecule_neuron (sa189): level 1 if sa190 = 1; otherwise 0
   inputs: cholesterol_simple_molecule_neuron (sa190) (activates)
   PMID 12480774
- cholesterol_simple_molecule_neuron (sa190): level 1 if csa282 = 1 or csa31 = 1 or sa1869 = 1; otherwise 0
   inputs: NPC-cholesterol_complex (activates), APOE-cholesterol_complex_neuron (activates), 7-dehydrocholesterol_simple_molecule (activates)
   PMID 12480774, PMID 17116000, PMID 17467679, PMID 17573124, PMID 16378247, PMID 15639314
- APOE_neuron (sa200): level 1 if csa31 = 1; otherwise 0
   inputs: APOE-cholesterol_complex_neuron (activates)
   PMID 17116000
- ABCA1: level 1 if csa29 = 1; otherwise 0
   inputs: NR1H-24-OH-Chol_complex (activates)
   PMID 17116000
- 24-OH-Chol_simple_molecule: level 1 if sa190 = 1 and sa196 = 1; otherwise 0
   inputs: cholesterol_simple_molecule_neuron (sa190) (activates), CYP46A1 (activates)
   PMID 17116000
- POLB: level 1 if csa32 = 1; otherwise 0
   inputs: PRIM1-PCLB-APEX1-POLD1_complex (activates)
   PMID 17196375

This is Executable_file_for_Alzheimer_model_BCC (SBML model, repository soli/trap-spaces-as-siphons).

Organism: Homo sapiens (part 3 of 5)